Text mining of the figure suggests these Homo sapiens genes: C5, CXCR4, TLR4, TLR2, TLR1, CA3, GSK3B

Caption: In macrophages, P. gingivalis interacts with the CD14/TLR2/TLR1 receptor complex (). Moreover, P. gingivalis uses its gingipains to attack C5 and release biologically C5a (, ). Upon C5aR binding, C5a stimulates Gαi-dependent intracellular Ca2+signaling which synergistically enhances the otherwise weak cAMP responses induced by TLR2/TLR1 activation alone. Maximal cAMP induction is achieved by the participation of another G protein-coupled receptor, the CXCR4, which interacts directly with P. gingivalis and coassociates with both TLR2 and C5aR in lipid rafts (, ). The ensuing activation of the cAMP-dependent protein kinase A (PKA) pathway inactivates glycogen synthase kinase-3β (GSK3β) and impairs the inducible nitrogen synthase (iNOS)-dependent killing of the pathogen in macrophages in vitro and in vivo (). The interaction of P. gingivalis with TLR2/TLR1 also activates inside-out signaling, propagated by Rac1, PI3K, and cytohesin-1 (Cyt-1), which induces the high-affinity conformation of CR3 (, ). CR3 then binds and internalizes P. gingivalis; this is a relatively safe portal of entry since CR3 is not linked to vigorous microbicidal mechanisms (, ). The CR3-P. gingivalis interaction also leads to induction of ERK1/2 signaling. This in turn downregulates IL-12 p35 and p40 mRNA expression (), possibly through suppression of a critical transcription factor (the interferon regulatory factor 1 [IRF1]) that is required for IL-12 expression (). This inhibitory ERK1/2 pathway is also activated downstream of the C5aR. The suppressive effects of CR3 and C5aR on TLR2-induced cytokine production are selective for IL-12 and do not affect induction of other proinflammatory cytokines (e.g., IL-1β, IL-6, and TNF-α) in vitro or in vivo. Inhibition of bioactive IL-12 by these mechanisms results in impaired immune clearance of P. gingivalis in vivo (, ). P. gingivalis interacts with at least one more TLR, the TLR4, which, however, is proactively antagonized by an atypical lipopolysaccharide lipid A moiety ().
Paper: Pathogenic microbes and community service through manipulation of innate immunity. George Hajishengallis, et al. Adv Exp Med Biol. ;946:69-85. PMC3214273, F1
Pathway figure: Pathogenic microbes and community service through manipulation of innate immunity
